MNXR196922: isozeaxanthin desaturase

Reaction: Isozeaxanthin + Acceptor = 4'-hydroxyechinenone + a reduced two electron carrier
Not balanced or not checked.
Compounds:
- Isozeaxanthin (MNXM11929; chebi:176095), C40H56O2, charge 0, SMILES CC1=C(/C=C/C(C)=C/C=C/C(C)=C/C=C/C=C(C)/C=C/C=C(C)/C=C/C2=C(C)C(O)CCC2(C)C)C(C)(C)CCC1O
- Acceptor (MNXM8975; keggC:C00028)
- 4'-hydroxyechinenone (MNXM1368195; chebi:140610), C40H54O2, charge 0, SMILES CC1=C(/C=C/C(C)=C/C=C/C(C)=C/C=C/C=C(C)/C=C/C=C(C)/C=C/C2=C(C)C(O)CCC2(C)C)C(C)(C)CCC1=O
- a reduced two electron carrier (MNXM36; metacycM:Donor-H2), H4*, charge 0, SMILES [H][*]([H])([H])[H]
EC numbers: 1.3.99.-

The same reaction in each source database:
- ModelSEED rxn41036 (isozeaxanthin desaturase): Acceptor + 4,4'-dihydro-beta,beta-carotene = Donor-H2 + 3,4-didehydroisozeaxanthin
